MNXR202930: reaction in the MetaNetX namespace

Reaction: a long-chain 3-oxo-fatty acyl-CoA + NADH = a long-chain (3R)-hydroxyacyl-CoA + NAD(+)
Not balanced or not checked.
Compounds:
- a long-chain 3-oxo-fatty acyl-CoA (MNXM1089030; chebi:136758), C24H33N7O18P3S*, charge -4, SMILES [*]C(=O)CC(=O)SCCNC(=O)CCNC(=O)[C@H](O)C(C)(C)COP(=O)([O-])OP(=O)([O-])OC[C@H]1O[C@@H](N2C=NC3=C2N=CN=C3N)[C@H](O)[C@@H]1OP(=O)([O-])[O-]
- NADH (MNXM10; chebi:57945), C21H27N7O14P2, charge -2, SMILES NC(=O)C1=CN([C@@H]2O[C@H](COP(=O)([O-])OP(=O)([O-])OC[C@H]3O[C@@H](N4C=NC5=C4N=CN=C5N)[C@H](O)[C@@H]3O)[C@@H](O)[C@H]2O)C=CC1
- a long-chain (3R)-hydroxyacyl-CoA (MNXM1561341; chebi:229602), C24H35N7O18P3S*, charge -4, SMILES [*][C@@H](O)CC(=O)SCCNC(=O)CCNC(=O)[C@H](O)C(C)(C)COP(=O)([O-])OP(=O)([O-])OC[C@H]1O[C@@H](N2C=NC3=C2N=CN=C3N)[C@H](O)[C@@H]1OP(=O)([O-])[O-]
- NAD(+) (MNXM8; chebi:57540), C21H26N7O14P2, charge -1, SMILES NC(=O)C1=CC=C[N+]([C@@H]2O[C@H](COP(=O)([O-])OP(=O)([O-])OC[C@H]3O[C@@H](N4C=NC5=C4N=CN=C5N)[C@H](O)[C@@H]3O)[C@@H](O)[C@H]2O)=C1

The same reaction in each source database:
- Rhea 78935: a long-chain (3R)-hydroxyacyl-CoA + NAD(+) = a long-chain 3-oxo-fatty acyl-CoA + NADH + H(+)
